Pathway figure: Perspective: Expanding Role of Cyclin Dependent Kinases in Cytokine Inducible Gene Expression
Paper: Perspective: Expanding Role of Cyclin Dependent Kinases in Cytokine Inducible Gene Expression. Allan R. Brasier. Cell Cycle. ;7(17):2661-2666. PMC3019574, F3

Caption: Schematic view of IL-6 signaling pathway. Tyrosine phosphorylated STAT3 is induced to form a complex with P-TEFb via association with CDK-9. Abbreviations: IL-6Rα, IL-6 receptor-α; gp130, glycoprotein 130 (transducin); JAK, janus kinase.
